Pathway: L-proline biosynthesis
Organism: Salinispora arenicola (strain CNS-205)

Class: Amino-acid biosynthesis

Sub-pathway: L-glutamate 5-semialdehyde from L-glutamate
Step 1 of 2: Glutamate 5-kinase, gene proB (Sare_0457), UniProt A8M065, EC 2.7.2.11
  L-glutamate + ATP = L-glutamyl 5-phosphate + ADP [RHEA:14877]
  Location: Cytoplasm
  Evidence for the pathway: by sequence model
Step 2 of 2: Gamma-glutamyl phosphate reductase, gene proA (Sare_0456), UniProt A8M064, EC 1.2.1.41
  L-glutamate 5-semialdehyde + phosphate + NADP(+) = L-glutamyl 5-phosphate + NADPH + H(+) [RHEA:19541]
  Location: Cytoplasm
  Function: Catalyzes the NADPH-dependent reduction of L-glutamate 5-phosphate into L-glutamate 5-semialdehyde and phosphate. The product spontaneously undergoes cyclization to form 1-pyrroline-5-carboxylate.
  Evidence for the pathway: by sequence model
